ModelSEED biochemistry: compounds

pseudouridine(54/55) in tRNA (cpd41918): reaction: uridine(54/55) in tRNA <=> pseudouridine(54/55) in tRNA (rxn51635)
2'-O-methylcytidine(56) in tRNA (cpd41919): reaction: S-Adenosyl-L-methionine + cytidine(56) in tRNA <=> S-Adenosyl-homocysteine + H+ + 2'-O-methylcytidine(56) in tRNA (rxn51636)
cytidine(56) in tRNA (cpd41920): reaction: S-Adenosyl-L-methionine + cytidine(56) in tRNA <=> S-Adenosyl-homocysteine + H+ + 2'-O-methylcytidine(56) in tRNA (rxn51636)
cytidine(34) in tRNA (cpd41922): reaction: S-Adenosyl-L-methionine + cytidine(34) in tRNA <=> S-Adenosyl-homocysteine + H+ + 2'-O-methylcytidine(34) in tRNA (rxn51651)
2'-O-methylcytidine(34) in tRNA (cpd41923): reaction: S-Adenosyl-L-methionine + cytidine(34) in tRNA <=> S-Adenosyl-homocysteine + H+ + 2'-O-methylcytidine(34) in tRNA (rxn51651)
5-carboxymethylaminomethyluridine(34) in tRNA(Leu) (cpd41924): reaction: S-Adenosyl-L-methionine + 5-carboxymethylaminomethyluridine(34) in tRNA(Leu) <=> S-Adenosyl-homocysteine + H+ + 5-carboxymethylaminomethyl-2'-O-methyluridine(34) in tRNA(Leu) (rxn51652)
5-carboxymethylaminomethyl-2'-O-methyluridine(34) in tRNA(Leu) (cpd41925): reaction: S-Adenosyl-L-methionine + 5-carboxymethylaminomethyluridine(34) in tRNA(Leu) <=> S-Adenosyl-homocysteine + H+ + 5-carboxymethylaminomethyl-2'-O-methyluridine(34) in tRNA(Leu) (rxn51652)
guanosine(2535) in 23S rRNA (cpd41926): reaction: S-Adenosyl-L-methionine + guanosine(2535) in 23S rRNA <=> S-Adenosyl-homocysteine + H+ + N(1)-methylguanosine(2535) in 23S rRNA (rxn51653)
N(1)-methylguanosine(2535) in 23S rRNA (cpd41927): reaction: S-Adenosyl-L-methionine + guanosine(2535) in 23S rRNA <=> S-Adenosyl-homocysteine + H+ + N(1)-methylguanosine(2535) in 23S rRNA (rxn51653)
2'-O-methyluridine(44) in tRNA(Ser) (cpd41928): reaction: S-Adenosyl-L-methionine + Uridine44-in-tRNA-Ser <=> S-Adenosyl-homocysteine + H+ + 2'-O-methyluridine(44) in tRNA(Ser) (rxn51654)
guanosine(26)/guanosine(27) in tRNA (cpd41934): reaction: 4 S-Adenosyl-L-methionine + guanosine(26)/guanosine(27) in tRNA <=> 4 S-Adenosyl-homocysteine + 4 H+ + N(2)-dimethylguanosine(26)/N(2)-dimethylguanosine(27) in tRNA (rxn51661)
N(2)-dimethylguanosine(26)/N(2)-dimethylguanosine(27) in tRNA (cpd41935): reaction: 4 S-Adenosyl-L-methionine + guanosine(26)/guanosine(27) in tRNA <=> 4 S-Adenosyl-homocysteine + 4 H+ + N(2)-dimethylguanosine(26)/N(2)-dimethylguanosine(27) in tRNA (rxn51661)
guanosine(26) in tRNA (cpd41939): reaction: 2 S-Adenosyl-L-methionine + guanosine(26) in tRNA <=> 2 S-Adenosyl-homocysteine + 2 H+ + N(2)-dimethylguanosine(26) in tRNA (rxn51662)
N(2)-dimethylguanosine(26) in tRNA (cpd41940): reaction: 2 S-Adenosyl-L-methionine + guanosine(26) in tRNA <=> 2 S-Adenosyl-homocysteine + 2 H+ + N(2)-dimethylguanosine(26) in tRNA (rxn51662)
adenosine(22) in tRNA (cpd41941): reaction: S-Adenosyl-L-methionine + adenosine(22) in tRNA <=> S-Adenosyl-homocysteine + H+ + N(1)-methyladenosine(22) in tRNA (rxn51663)
N(1)-methyladenosine(22) in tRNA (cpd41942): reaction: S-Adenosyl-L-methionine + adenosine(22) in tRNA <=> S-Adenosyl-homocysteine + H+ + N(1)-methyladenosine(22) in tRNA (rxn51663)
adenosine(9) in tRNA (cpd41943): reaction: S-Adenosyl-L-methionine + adenosine(9) in tRNA <=> S-Adenosyl-homocysteine + H+ + N(1)-methyladenosine(9) in tRNA (rxn51664)
N(1)-methyladenosine(9) in tRNA (cpd41944): reaction: S-Adenosyl-L-methionine + adenosine(9) in tRNA <=> S-Adenosyl-homocysteine + H+ + N(1)-methyladenosine(9) in tRNA (rxn51664)
adenosine(58) in tRNA (cpd41945): reaction: S-Adenosyl-L-methionine + adenosine(58) in tRNA <=> S-Adenosyl-homocysteine + H+ + N(1)-methyladenosine(58) in tRNA (rxn51665)
N(1)-methyladenosine(58) in tRNA (cpd41946): reaction: S-Adenosyl-L-methionine + adenosine(58) in tRNA <=> S-Adenosyl-homocysteine + H+ + N(1)-methyladenosine(58) in tRNA (rxn51665)
guanosine(9) in tRNA (cpd41947): reaction: S-Adenosyl-L-methionine + guanosine(9) in tRNA <=> S-Adenosyl-homocysteine + H+ + N(1)-methylguanosine(9) in tRNA (rxn51666)
N(1)-methylguanosine(9) in tRNA (cpd41948): reaction: S-Adenosyl-L-methionine + guanosine(9) in tRNA <=> S-Adenosyl-homocysteine + H+ + N(1)-methylguanosine(9) in tRNA (rxn51666)
adenosine(37) in tRNA1(Val) (cpd41949): reaction: S-Adenosyl-L-methionine + adenosine(37) in tRNA1(Val) <=> S-Adenosyl-homocysteine + H+ + N(6)-methyladenosine(37) in tRNA1(Val) (rxn51667)
N(6)-methyladenosine(37) in tRNA1(Val) (cpd41950): reaction: S-Adenosyl-L-methionine + adenosine(37) in tRNA1(Val) <=> S-Adenosyl-homocysteine + H+ + N(6)-methyladenosine(37) in tRNA1(Val) (rxn51667)
guanosine(15) in tRNA (cpd41952): reaction: 7-Cyano-7-deazaguanine + guanosine(15) in tRNA <=> Guanine + 7-cyano-7-carbaguanosine(15) in tRNA (rxn51668)
adenosine(34) in tRNA (cpd41953): reaction: H2O + H+ + adenosine(34) in tRNA <=> NH3 + inosine(34) in tRNA (rxn51669)
inosine(34) in tRNA (cpd41954): reaction: H2O + H+ + adenosine(34) in tRNA <=> NH3 + inosine(34) in tRNA (rxn51669)
cytidine(1962) in 23S rRNA (cpd41958): reaction: S-Adenosyl-L-methionine + cytidine(1962) in 23S rRNA <=> S-Adenosyl-homocysteine + H+ + 5-methylcytidine(1962) in 23S rRNA (rxn51622)
5-methylcytidine(49) in tRNA (cpd41959): reaction: S-Adenosyl-L-methionine + cytidine(49) in tRNA <=> S-Adenosyl-homocysteine + H+ + 5-methylcytidine(49) in tRNA (rxn51632)
5-methylcytidine(1962) in 23S rRNA (cpd41960): reaction: S-Adenosyl-L-methionine + cytidine(1962) in 23S rRNA <=> S-Adenosyl-homocysteine + H+ + 5-methylcytidine(1962) in 23S rRNA (rxn51622)
guanosine(1575) in yeast 18S rRNA (cpd41961): reaction: S-Adenosyl-L-methionine + guanosine(1575) in yeast 18S rRNA <=> S-Adenosyl-homocysteine + N(7)-methylguanosine(1575) in yeast 18S rRNA (rxn51670)
N(7)-methylguanosine(1575) in yeast 18S rRNA (cpd41962): reaction: S-Adenosyl-L-methionine + guanosine(1575) in yeast 18S rRNA <=> S-Adenosyl-homocysteine + N(7)-methylguanosine(1575) in yeast 18S rRNA (rxn51670)
cytidine(2870) in 25S rRNA (cpd41963): reaction: S-Adenosyl-L-methionine + cytidine(2870) in 25S rRNA <=> S-Adenosyl-homocysteine + H+ + 5-methylcytidine(2870) in 25S rRNA (rxn51671)
5-methylcytidine(2870) in 25S rRNA (cpd41964): reaction: S-Adenosyl-L-methionine + cytidine(2870) in 25S rRNA <=> S-Adenosyl-homocysteine + H+ + 5-methylcytidine(2870) in 25S rRNA (rxn51671)
cytidine(2278) in 25S rRNA (cpd41965): reaction: S-Adenosyl-L-methionine + cytidine(2278) in 25S rRNA <=> S-Adenosyl-homocysteine + H+ + 5-methylcytidine(2278) in 25S rRNA (rxn51672)
5-methylcytidine(2278) in 25S rRNA (cpd41966): reaction: S-Adenosyl-L-methionine + cytidine(2278) in 25S rRNA <=> S-Adenosyl-homocysteine + H+ + 5-methylcytidine(2278) in 25S rRNA (rxn51672)
uridine(2843) in 25S rRNA (cpd41967): reaction: S-Adenosyl-L-methionine + uridine(2843) in 25S rRNA <=> S-Adenosyl-homocysteine + H+ + N(3)-methyluridine(2843) in 25S rRNA (rxn51673)
N(3)-methyluridine(2843) in 25S rRNA (cpd41968): reaction: S-Adenosyl-L-methionine + uridine(2843) in 25S rRNA <=> S-Adenosyl-homocysteine + H+ + N(3)-methyluridine(2843) in 25S rRNA (rxn51673)
uridine(2634) in 25S rRNA (cpd41969): reaction: S-Adenosyl-L-methionine + uridine(2634) in 25S rRNA <=> S-Adenosyl-homocysteine + H+ + N(3)-methyluridine(2634) in 25S rRNA (rxn51674)
N(3)-methyluridine(2634) in 25S rRNA (cpd41970): reaction: S-Adenosyl-L-methionine + uridine(2634) in 25S rRNA <=> S-Adenosyl-homocysteine + H+ + N(3)-methyluridine(2634) in 25S rRNA (rxn51674)
cytidine(4) in tRNA(Pro) (cpd41971): reaction: S-Adenosyl-L-methionine + cytidine(4) in tRNA(Pro) <=> S-Adenosyl-homocysteine + H+ + 2'-O-methylcytidine(4) in tRNA(Pro) (rxn50096)
2'-O-methylcytidine(4) in tRNA(Pro) (cpd41972): reaction: S-Adenosyl-L-methionine + cytidine(4) in tRNA(Pro) <=> S-Adenosyl-homocysteine + H+ + 2'-O-methylcytidine(4) in tRNA(Pro) (rxn50096)
cytidine(4) in tRNA(Gly)(GCC) (cpd41973): reaction: S-Adenosyl-L-methionine + cytidine(4) in tRNA(Gly)(GCC) <=> S-Adenosyl-homocysteine + H+ + 2'-O-methylcytidine(4) in tRNA(Gly)(GCC) (rxn51675)
2'-O-methylcytidine(4) in tRNA(Gly)(GCC) (cpd41974): reaction: S-Adenosyl-L-methionine + cytidine(4) in tRNA(Gly)(GCC) <=> S-Adenosyl-homocysteine + H+ + 2'-O-methylcytidine(4) in tRNA(Gly)(GCC) (rxn51675)
adenosine(4) in tRNA(His) (cpd41975): reaction: S-Adenosyl-L-methionine + adenosine(4) in tRNA(His) <=> S-Adenosyl-homocysteine + H+ + 2'-O-methyladenosine(4) in tRNA(His) (rxn51676)
2'-O-methyladenosine(4) in tRNA(His) (cpd41976): reaction: S-Adenosyl-L-methionine + adenosine(4) in tRNA(His) <=> S-Adenosyl-homocysteine + H+ + 2'-O-methyladenosine(4) in tRNA(His) (rxn51676)
cytidine(1920) in 23S rRNA (cpd41977): reaction: S-Adenosyl-L-methionine + cytidine(1920) in 23S rRNA <=> S-Adenosyl-homocysteine + H+ + 2'-O-methylcytidine(1920) in 23S rRNA (rxn51677)
2'-O-methylcytidine(1920) in 23S rRNA (cpd41978): reaction: S-Adenosyl-L-methionine + cytidine(1920) in 23S rRNA <=> S-Adenosyl-homocysteine + H+ + 2'-O-methylcytidine(1920) in 23S rRNA (rxn51677)
cytidine(1409) in 16S rRNA (cpd41979): reaction: S-Adenosyl-L-methionine + cytidine(1409) in 16S rRNA <=> S-Adenosyl-homocysteine + H+ + 2'-O-methylcytidine(1409) in 16S rRNA (rxn51678)
2'-O-methylcytidine(1409) in 16S rRNA (cpd41980): reaction: S-Adenosyl-L-methionine + cytidine(1409) in 16S rRNA <=> S-Adenosyl-homocysteine + H+ + 2'-O-methylcytidine(1409) in 16S rRNA (rxn51678)
5-(2-methoxy-2-oxoethyl)uridine(34) in tRNA (cpd41982): reaction: S-Adenosyl-L-methionine + carboxymethyluridine(34) in tRNA <=> S-Adenosyl-homocysteine + 5-(2-methoxy-2-oxoethyl)uridine(34) in tRNA (rxn51679)
adenosine(1067) in 23S rRNA (cpd41983): reaction: S-Adenosyl-L-methionine + adenosine(1067) in 23S rRNA <=> S-Adenosyl-homocysteine + H+ + 2'-O-methyladenosine(1067) in 23S rRNA (rxn51680)
2'-O-methyladenosine(1067) in 23S rRNA (cpd41984): reaction: S-Adenosyl-L-methionine + adenosine(1067) in 23S rRNA <=> S-Adenosyl-homocysteine + H+ + 2'-O-methyladenosine(1067) in 23S rRNA (rxn51680)
guanosine(1516) in 16S rRNA (cpd41985): reaction: S-Adenosyl-L-methionine + guanosine(1516) in 16S rRNA <=> S-Adenosyl-homocysteine + H+ + N(2)-methylguanosine(1516) in 16S rRNA (rxn51682)
N(2)-methylguanosine(1516) in 16S rRNA (cpd41986): reaction: S-Adenosyl-L-methionine + guanosine(1516) in 16S rRNA <=> S-Adenosyl-homocysteine + H+ + N(2)-methylguanosine(1516) in 16S rRNA (rxn51682)
small RNA 3'-end nucleotide (cpd41987): reaction: S-Adenosyl-L-methionine + small RNA 3'-end nucleotide <=> S-Adenosyl-homocysteine + H+ + small RNA 3'-end 2'-O-methylnucleotide (rxn50737)
small RNA 3'-end 2'-O-methylnucleotide (cpd41988): reaction: S-Adenosyl-L-methionine + small RNA 3'-end nucleotide <=> S-Adenosyl-homocysteine + H+ + small RNA 3'-end 2'-O-methylnucleotide (rxn50737)
L-glutamine(104)-[histone H2A] (cpd41989): reaction: S-Adenosyl-L-methionine + L-glutamine(104)-[histone H2A] <=> S-Adenosyl-homocysteine + H+ + N(5)-methyl-L-glutamine(104)-[histone H2A] (rxn51684)
N(5)-methyl-L-glutamine(104)-[histone H2A] (cpd41990): reaction: S-Adenosyl-L-methionine + L-glutamine(104)-[histone H2A] <=> S-Adenosyl-homocysteine + H+ + N(5)-methyl-L-glutamine(104)-[histone H2A] (rxn51684)
3-[(3S)-3-amino-3-carboxypropyl]uridine(47) in tRNA(Phe) (cpd41991): reaction: S-Adenosyl-L-methionine + 16S-rRNA-uracil1498 <=> H+ + 5-Methylthioadenosine + 3-[(3S)-3-amino-3-carboxypropyl]uridine(47) in tRNA(Phe) (rxn48744)
Fe(III)-[cytochrome b1] (cpd41996): reaction: Formate + 2 Fe(III)-[cytochrome b1] <=> CO2 + H+ + 2 Fe(II)-[cytochrome b1] (rxn49418)
Fe(II)-[cytochrome b1] (cpd41997): reaction: Formate + 2 Fe(III)-[cytochrome b1] <=> CO2 + H+ + 2 Fe(II)-[cytochrome b1] (rxn49418)
Fe(III)-[cytochrome b561] (cpd42000): reaction: O2 + H+ + 3beta-Hydroxy-4beta-methyl-5alpha-cholest-7-ene-4alpha-carbaldehyde + 2 Fe(II)-[cytochrome b5] <=> H2O + 3beta-Hydroxy-4beta-methyl-5alpha-cholest-7-ene-4alpha-carboxylate + 2 Fe(III)-[cytochrome b561] (rxn53850)